Curated chemical-gene interactions, Comparative Toxicogenomics Database (part 8 of 72)
Organism: Homo sapiens

- [Air Pollutants results in increased abundance of the compound] which results in decreased expression of BNC2 mRNA (PMID 37586242, 38156290)
- [Air Pollutants results in increased abundance of the compound] which results in decreased expression of BNIP2 mRNA (PMID 37586242)
- [Air Pollutants results in increased abundance of the compound] which results in decreased expression of BNIP3 mRNA (PMID 37586242)
- [[Gasoline co-treated with 1-Butanol] results in increased abundance of [the compound co-treated with Polycyclic Aromatic Hydrocarbons]] which results in decreased expression of BNIP3 mRNA (PMID 29432896)
- [[Gasoline co-treated with Ethanol] results in increased abundance of [the compound co-treated with Polycyclic Aromatic Hydrocarbons]] which results in decreased expression of BNIP3 mRNA (PMID 29432896)
- [[Gasoline co-treated with isobutyl alcohol] results in increased abundance of [the compound co-treated with Polycyclic Aromatic Hydrocarbons]] which results in decreased expression of BNIP3 mRNA (PMID 29432896)
- [Gasoline results in increased abundance of [the compound co-treated with Polycyclic Aromatic Hydrocarbons]] which results in decreased expression of BNIP3 mRNA (PMID 29432896)
- oxidized-L-alpha-1-palmitoyl-2-arachidonoyl-sn-glycero-3-phosphorylcholine promotes the reaction [the compound affects the expression of BNIP3 mRNA] (PMID 17655762)
- the compound promotes the reaction [oxidized-L-alpha-1-palmitoyl-2-arachidonoyl-sn-glycero-3-phosphorylcholine affects the expression of BNIP3 mRNA] (PMID 17655762)
- [Air Pollutants results in increased abundance of the compound] which results in decreased expression of BNIP3L mRNA (PMID 37586242)
- [[Gasoline co-treated with Ethanol] results in increased abundance of [the compound co-treated with Polycyclic Aromatic Hydrocarbons]] which results in decreased expression of BNIP3L mRNA (PMID 29432896)
- [Air Pollutants results in increased abundance of the compound] which results in decreased expression of BOD1 mRNA (PMID 37586242)
- [Air Pollutants results in increased abundance of the compound analog] which results in decreased expression of BOK mRNA (PMID 38156290)
- [Air Pollutants results in increased abundance of the compound] which results in decreased expression of BOK mRNA (PMID 38156290)
- [Air Pollutants results in increased abundance of the compound] which results in decreased expression of BOLA1 mRNA (PMID 38200189)
- [Air Pollutants results in increased abundance of the compound] which results in decreased expression of BOLA3 mRNA (PMID 37586242)
- [[Gasoline co-treated with Ethanol] results in increased abundance of [the compound co-treated with Polycyclic Aromatic Hydrocarbons]] which results in decreased expression of BOLA3 mRNA (PMID 29432896)
- [Air Pollutants results in increased abundance of the compound] which results in decreased expression of BORA mRNA (PMID 37586242)
- [Vehicle Emissions results in increased abundance of the compound] which results in increased expression of BORA mRNA (PMID 36877189)
- [Air Pollutants results in increased abundance of the compound] which results in decreased expression of BORCS7 mRNA (PMID 37586242)
- 2-methyl-2H-pyrazole-3-carboxylic acid (2-methyl-4-o-tolylazophenyl)amide inhibits the reaction [the compound results in increased expression of BORCS8 mRNA] (PMID 28655636)
- [Air Pollutants results in increased abundance of the compound] which results in decreased expression of BPGM mRNA (PMID 37586242)
- [Air Pollutants results in increased abundance of the compound] which results in increased expression of BPIFA1 mRNA (PMID 37586242)
- [Air Pollutants results in increased abundance of the compound] which results in increased expression of BPIFB1 mRNA (PMID 37586242)
- [Air Pollutants results in increased abundance of the compound] which results in decreased expression of BRCC3 mRNA (PMID 37586242)
- [Air Pollutants results in increased abundance of the compound] which results in decreased expression of BRD8 mRNA (PMID 37586242)
- [Air Pollutants results in increased abundance of the compound] which results in increased expression of BRDT mRNA (PMID 37586242)
- [Air Pollutants results in increased abundance of the compound] which results in decreased expression of BRF1 mRNA (PMID 38156290)
- [Air Pollutants results in increased abundance of the compound] which results in increased expression of BRF1 mRNA (PMID 37586242)
- [Air Pollutants results in increased abundance of the compound] which results in decreased expression of BRF2 mRNA (PMID 37586242)
- [Air Pollutants results in increased abundance of the compound] which results in decreased expression of BRI3BP mRNA (PMID 37586242)
- [Air Pollutants results in increased abundance of the compound] which results in decreased expression of BRIP1 mRNA (PMID 37586242)
- [Air Pollutants results in increased abundance of the compound] which results in decreased expression of BRK1 mRNA (PMID 37586242)
- [Air Pollutants results in increased abundance of the compound] which results in decreased expression of BRMS1L mRNA (PMID 37586242)
- [Air Pollutants results in increased abundance of the compound] which results in decreased expression of BRPF1 mRNA (PMID 37586242)
- [Vehicle Emissions results in increased abundance of the compound] which results in increased expression of BSCL2 mRNA (PMID 36877189)
- [Air Pollutants results in increased abundance of the compound analog] which results in decreased expression of BSG mRNA (PMID 38156290)
- [Air Pollutants results in increased abundance of the compound] which results in decreased expression of BSG mRNA (PMID 38156290)
- [Air Pollutants results in increased abundance of the compound] which results in increased expression of BSG mRNA (PMID 37586242)
- [[Gasoline co-treated with 1-Butanol] results in increased abundance of [the compound co-treated with Polycyclic Aromatic Hydrocarbons]] which results in increased expression of BSG mRNA (PMID 29432896)
- [Air Pollutants results in increased abundance of the compound] which results in increased expression of BSN-DT mRNA (PMID 38156290)
- [Air Pollutants results in increased abundance of the compound] which results in increased expression of BSPRY mRNA (PMID 38156290)
- [Air Pollutants results in increased abundance of the compound] which results in decreased expression of BST2 mRNA (PMID 38156290)
- [[Gasoline co-treated with 1-Butanol] results in increased abundance of [the compound co-treated with Polycyclic Aromatic Hydrocarbons]] which results in decreased expression of BST2 mRNA (PMID 29432896)
- [Air Pollutants results in increased abundance of the compound] which results in decreased expression of BTBD1 mRNA (PMID 37586242)
- [Air Pollutants results in increased abundance of the compound analog] which results in decreased expression of BTBD2 mRNA (PMID 38156290)
- [Air Pollutants results in increased abundance of the compound] which results in decreased expression of BTBD3 mRNA (PMID 37586242)
- [Vehicle Emissions results in increased abundance of the compound] which results in increased expression of BTBD3 mRNA (PMID 36877189)
- [Air Pollutants results in increased abundance of the compound] which results in decreased expression of BTBD6 mRNA (PMID 37586242)
- [Air Pollutants results in increased abundance of the compound] which results in decreased expression of BTD mRNA (PMID 38156290)
- [Air Pollutants results in increased abundance of the compound] which results in increased expression of BTG1 mRNA (PMID 38156290)
- [Air Pollutants results in increased abundance of the compound] which results in increased expression of BTG2 mRNA (PMID 37586242)
- [Air Pollutants results in increased abundance of the compound] which results in decreased expression of BTG3 mRNA (PMID 37586242)
- [Air Pollutants results in increased abundance of the compound] which results in decreased expression of BTN2A1 mRNA (PMID 37586242)
- [Air Pollutants results in increased abundance of the compound] which results in decreased expression of BTN3A2 mRNA (PMID 38156290)
- [Vehicle Emissions results in increased abundance of the compound] which results in increased expression of BTN3A2 mRNA (PMID 36877189)
- [Air Pollutants results in increased abundance of the compound] which results in decreased expression of BTN3A3 mRNA (PMID 38156290)
- [[Gasoline co-treated with 1-Butanol] results in increased abundance of [the compound co-treated with Polycyclic Aromatic Hydrocarbons]] which results in decreased expression of BUB1 mRNA (PMID 29432896)
- [Air Pollutants results in increased abundance of the compound] which results in decreased expression of BUB1B mRNA (PMID 38156290)
- [[Gasoline co-treated with Ethanol] results in increased abundance of [the compound co-treated with Polycyclic Aromatic Hydrocarbons]] which results in increased expression of BUD23 mRNA (PMID 29432896)
- [Air Pollutants results in increased abundance of the compound] which results in increased expression of C10ORF67 mRNA (PMID 37586242)
- [Air Pollutants results in increased abundance of the compound] which results in increased expression of C10ORF95-AS1 mRNA (PMID 37586242)
- [[Gasoline co-treated with 1-Butanol] results in increased abundance of [the compound co-treated with Polycyclic Aromatic Hydrocarbons]] which results in increased expression of C11ORF68 mRNA (PMID 29432896)
- [Air Pollutants results in increased abundance of the compound] which results in decreased expression of C11ORF71 mRNA (PMID 38156290)
- [Air Pollutants results in increased abundance of the compound] which results in decreased expression of C11ORF86 mRNA (PMID 38156290)
- [Air Pollutants results in increased abundance of the compound] which results in increased expression of C11ORF97 mRNA (PMID 37586242)
- [Air Pollutants results in increased abundance of the compound analog] which results in decreased expression of C11ORF98 mRNA (PMID 38156290)
- [Air Pollutants results in increased abundance of the compound] which results in decreased expression of C12ORF29 mRNA (PMID 37586242)
- [[Gasoline co-treated with 1-Butanol] results in increased abundance of [the compound co-treated with Polycyclic Aromatic Hydrocarbons]] which results in increased expression of C12ORF57 mRNA (PMID 29432896)
- [[Gasoline co-treated with Ethanol] results in increased abundance of [the compound co-treated with Polycyclic Aromatic Hydrocarbons]] which results in increased expression of C12ORF57 mRNA (PMID 29432896)
- [Air Pollutants results in increased abundance of the compound] which results in decreased expression of C12ORF73 mRNA (PMID 37586242)
- [Air Pollutants results in increased abundance of the compound] which results in decreased expression of C12ORF75 mRNA (PMID 37586242)
- [Air Pollutants results in increased abundance of the compound] which results in decreased expression of C14ORF132 mRNA (PMID 37586242)
- [Air Pollutants results in increased abundance of the compound] which results in decreased expression of C15ORF61 mRNA (PMID 37586242)
- [Air Pollutants results in increased abundance of the compound analog] which results in increased expression of C17ORF58 mRNA (PMID 38156290)
- [Air Pollutants results in increased abundance of the compound] which results in decreased expression of C17ORF58 mRNA (PMID 37586242)
- [Air Pollutants results in increased abundance of the compound] which results in increased expression of C17ORF58 mRNA (PMID 38156290)
- [Air Pollutants results in increased abundance of the compound] which results in increased expression of C17ORF64 mRNA (PMID 37586242)
- [Air Pollutants results in increased abundance of the compound analog] which results in decreased expression of C17ORF67 mRNA (PMID 38156290)
- [Air Pollutants results in increased abundance of the compound] which results in decreased expression of C17ORF75 mRNA (PMID 37586242)
- [Air Pollutants results in increased abundance of the compound] which results in increased expression of C19ORF38 mRNA (PMID 38156290)
- [[Gasoline co-treated with Ethanol] results in increased abundance of [the compound co-treated with Polycyclic Aromatic Hydrocarbons]] which results in increased expression of C19ORF48P mRNA (PMID 29432896)
- [Gasoline results in increased abundance of [the compound co-treated with Polycyclic Aromatic Hydrocarbons]] which results in increased expression of C19ORF48P mRNA (PMID 29432896)
- [Air Pollutants results in increased abundance of the compound] which results in decreased expression of C19ORF73 mRNA (PMID 38200189)
- [Air Pollutants results in increased abundance of the compound] which results in increased expression of C19ORF81 mRNA (PMID 37586242)
- [Air Pollutants results in increased abundance of the compound] which results in decreased expression of C1D mRNA (PMID 37586242)
- [Air Pollutants results in increased abundance of the compound] which results in decreased expression of C1GALT1C1 mRNA (PMID 38156290)
- [Vehicle Emissions results in increased abundance of the compound] which results in increased expression of C1GALT1C1 mRNA (PMID 36877189)
- [[Gasoline co-treated with 1-Butanol] results in increased abundance of [the compound co-treated with Polycyclic Aromatic Hydrocarbons]] which results in increased expression of C1ORF116 mRNA (PMID 29432896)
- [[Gasoline co-treated with Ethanol] results in increased abundance of [the compound co-treated with Polycyclic Aromatic Hydrocarbons]] which results in increased expression of C1ORF116 mRNA (PMID 29432896)
- [Gasoline results in increased abundance of [the compound co-treated with Polycyclic Aromatic Hydrocarbons]] which results in increased expression of C1ORF116 mRNA (PMID 29432896)
- 2-methyl-2H-pyrazole-3-carboxylic acid (2-methyl-4-o-tolylazophenyl)amide inhibits the reaction [the compound results in increased expression of C1ORF122 mRNA] (PMID 28655636)
- [Air Pollutants results in increased abundance of the compound] which results in decreased expression of C1ORF122 mRNA (PMID 37586242)
- [Air Pollutants results in increased abundance of the compound] which results in decreased expression of C1ORF131 mRNA (PMID 37586242)
- [Air Pollutants results in increased abundance of the compound] which results in decreased expression of C1ORF174 mRNA (PMID 37586242)
- [Air Pollutants results in increased abundance of the compound] which results in decreased expression of C1ORF21 mRNA (PMID 38156290)
- [Air Pollutants results in increased abundance of the compound] which results in decreased expression of C1ORF216 mRNA (PMID 37586242)
- [Air Pollutants results in increased abundance of the compound] which results in decreased expression of C1ORF232 mRNA (PMID 38200189)
- [Air Pollutants results in increased abundance of the compound] which results in decreased expression of C1ORF52 mRNA (PMID 37586242)
- [Air Pollutants results in increased abundance of the compound] which results in decreased expression of C1ORF53 mRNA (PMID 37586242)
- 2-methyl-2H-pyrazole-3-carboxylic acid (2-methyl-4-o-tolylazophenyl)amide inhibits the reaction [the compound results in increased expression of C1ORF54 mRNA] (PMID 28655636)
- [Air Pollutants results in increased abundance of the compound] which results in decreased expression of C1QBP mRNA (PMID 37586242)
- [Air Pollutants results in increased abundance of the compound analog] which results in decreased expression of C1QL1 mRNA (PMID 38156290)
- [Air Pollutants results in increased abundance of the compound] which results in decreased expression of C1QL1 mRNA (PMID 38156290)
- [Air Pollutants results in increased abundance of the compound] which results in decreased expression of C1QTNF1 mRNA (PMID 38156290)
- [Air Pollutants results in increased abundance of the compound] which results in decreased expression of C1QTNF2 mRNA (PMID 38156290)
- [Air Pollutants results in increased abundance of the compound] which results in increased expression of C1QTNF4 mRNA (PMID 37586242)
- 2-methyl-2H-pyrazole-3-carboxylic acid (2-methyl-4-o-tolylazophenyl)amide inhibits the reaction [the compound results in decreased expression of C1QTNF6 mRNA] (PMID 28655636)
- [Air Pollutants results in increased abundance of the compound analog] which results in decreased expression of C1QTNF6 mRNA (PMID 38156290)
- [Air Pollutants results in increased abundance of the compound] which results in decreased expression of C1QTNF6 mRNA (PMID 38156290)
- the compound results in decreased expression of and results in decreased secretion of C1QTNF9 protein (PMID 34678319)
- [Air Pollutants results in increased abundance of the compound analog] which results in increased expression of C1R mRNA (PMID 38156290)
- [Air Pollutants results in increased abundance of the compound] which results in decreased expression of C1R mRNA (PMID 38156290)
- [Air Pollutants results in increased abundance of the compound] which results in decreased expression of C1RL mRNA (PMID 38156290)
- [Air Pollutants results in increased abundance of the compound analog] which results in increased expression of C1S mRNA (PMID 38156290)
- [Air Pollutants results in increased abundance of the compound] which results in decreased expression of C1S mRNA (PMID 38156290)
- [Air Pollutants results in increased abundance of the compound] which results in increased expression of C20ORF204 mRNA (PMID 37586242)
- [Air Pollutants results in increased abundance of the compound analog] which results in decreased expression of C21ORF58 mRNA (PMID 38156290)
- [Air Pollutants results in increased abundance of the compound] which results in decreased expression of C21ORF58 mRNA (PMID 38156290)
- [[Gasoline co-treated with 1-Butanol] results in increased abundance of [the compound co-treated with Polycyclic Aromatic Hydrocarbons]] which results in decreased expression of C21ORF58 mRNA (PMID 29432896)
- [Air Pollutants results in increased abundance of the compound] which results in increased expression of C2CD4B mRNA (PMID 37586242)
- [Air Pollutants results in increased abundance of the compound] which results in decreased expression of C2CD5 mRNA (PMID 37586242)
- [Air Pollutants results in increased abundance of the compound] which results in decreased expression of C2ORF42 mRNA (PMID 37586242)
- [Vehicle Emissions results in increased abundance of the compound] which results in decreased expression of C2ORF42 mRNA (PMID 36877189)
- [Air Pollutants results in increased abundance of the compound] which results in decreased expression of C2ORF69 mRNA (PMID 37586242)
- [Air Pollutants results in increased abundance of the compound] which results in decreased expression of C2ORF74 mRNA (PMID 37586242)
- [Air Pollutants results in increased abundance of the compound] which results in decreased expression of C2ORF76 mRNA (PMID 37586242)
- [Air Pollutants results in increased abundance of the compound] which results in increased expression of C2ORF92 mRNA (PMID 37586242)
- [Air Pollutants results in increased abundance of the compound] which results in decreased expression of C3 mRNA (PMID 38156290)
- [Air Pollutants results in increased abundance of the compound] which results in increased expression of C3 mRNA (PMID 37586242)
- C3 protein alternative form results in increased susceptibility to the compound (PMID 20504758)
- [Air Pollutants results in increased abundance of the compound] which results in decreased expression of C3ORF18 mRNA (PMID 38156290)
- [Air Pollutants results in increased abundance of the compound analog] which results in increased expression of C3ORF33 mRNA (PMID 38156290)
- [Air Pollutants results in increased abundance of the compound] which results in increased expression of C3ORF33 mRNA (PMID 38156290)
- [Air Pollutants results in increased abundance of the compound] which results in decreased expression of C3ORF38 mRNA (PMID 37586242)
- [Air Pollutants results in increased abundance of the compound] which results in increased expression of C4BPA mRNA (PMID 37586242)
- [[Vehicle Emissions results in decreased abundance of the compound] which co-treated with Allergens] results in increased expression of C4BPA mRNA (PMID 38851342)
- [[Vehicle Emissions results in increased abundance of the compound] which co-treated with Allergens] results in increased expression of C4BPA mRNA (PMID 38851342)
- 2-methyl-2H-pyrazole-3-carboxylic acid (2-methyl-4-o-tolylazophenyl)amide inhibits the reaction [the compound results in decreased expression of C4ORF33 mRNA] (PMID 28655636)
- [Air Pollutants results in increased abundance of the compound] which results in decreased expression of C4ORF46 mRNA (PMID 37586242)
- [Vehicle Emissions results in increased abundance of the compound] which results in decreased expression of C4ORF46 mRNA (PMID 36877189)
- oxidized-L-alpha-1-palmitoyl-2-arachidonoyl-sn-glycero-3-phosphorylcholine promotes the reaction [the compound affects the expression of C5ORF15 mRNA] (PMID 17655762)
- the compound promotes the reaction [oxidized-L-alpha-1-palmitoyl-2-arachidonoyl-sn-glycero-3-phosphorylcholine affects the expression of C5ORF15 mRNA] (PMID 17655762)
- [Air Pollutants results in increased abundance of the compound] which results in increased expression of C5ORF22 mRNA (PMID 38156290)
- [Air Pollutants results in increased abundance of the compound] which results in decreased expression of C5ORF24 mRNA (PMID 37586242)
- [Air Pollutants results in increased abundance of the compound] which results in decreased expression of C5ORF34 mRNA (PMID 37586242)
- [Air Pollutants results in increased abundance of the compound] which results in increased expression of C5ORF34 mRNA (PMID 38156290)
- [Air Pollutants results in increased abundance of the compound] which results in decreased expression of C5ORF46 mRNA (PMID 32487172)
- [Air Pollutants results in increased abundance of the compound] which results in decreased expression of C6ORF120 mRNA (PMID 37586242)
- [Air Pollutants results in increased abundance of the compound] which results in decreased expression of C6ORF62 mRNA (PMID 37586242)
- [Air Pollutants results in increased abundance of the compound] which results in decreased expression of C8ORF37 mRNA (PMID 37586242)
- [Air Pollutants results in increased abundance of the compound] which results in decreased expression of C8ORF58 mRNA (PMID 38156290)
- [Air Pollutants results in increased abundance of the compound] which results in increased expression of C8ORF74 mRNA (PMID 37586242)
- [Air Pollutants results in increased abundance of the compound] which results in decreased expression of C8ORF76 mRNA (PMID 37586242)
- 2-methyl-2H-pyrazole-3-carboxylic acid (2-methyl-4-o-tolylazophenyl)amide inhibits the reaction [the compound results in decreased expression of C8ORF88 mRNA] (PMID 28655636)
- [Air Pollutants results in increased abundance of the compound] which results in decreased expression of C8ORF88 mRNA (PMID 37586242)
- [[Gasoline co-treated with isobutyl alcohol] results in increased abundance of [the compound co-treated with Polycyclic Aromatic Hydrocarbons]] which results in decreased expression of C8ORF88 mRNA (PMID 29432896)
- [Air Pollutants results in increased abundance of the compound] which results in decreased expression of C9ORF40 mRNA (PMID 37586242)
- [Air Pollutants results in increased abundance of the compound] which results in increased expression of C9ORF50 mRNA (PMID 37586242)
- [Air Pollutants results in increased abundance of the compound] which results in decreased expression of CA11 mRNA (PMID 38156290)
- [Air Pollutants results in increased abundance of the compound] which results in decreased expression of CA12 mRNA (PMID 38156290)
- [Air Pollutants results in increased abundance of the compound] which results in increased expression of CA4 mRNA (PMID 37586242)
- [Air Pollutants results in increased abundance of the compound analog] which results in decreased expression of CA9 mRNA (PMID 38156290)
- [Air Pollutants results in increased abundance of the compound] which results in decreased expression of CA9 mRNA (PMID 38156290)
- [[Gasoline co-treated with Ethanol] results in increased abundance of [the compound co-treated with Polycyclic Aromatic Hydrocarbons]] which results in decreased expression of CA9 mRNA (PMID 29432896)
- [Gasoline results in increased abundance of [the compound co-treated with Polycyclic Aromatic Hydrocarbons]] which results in decreased expression of CA9 mRNA (PMID 29432896)
- [Air Pollutants results in increased abundance of the compound] which results in decreased expression of CAAP1 mRNA (PMID 37586242)
- 2-methyl-2H-pyrazole-3-carboxylic acid (2-methyl-4-o-tolylazophenyl)amide inhibits the reaction [the compound results in increased expression of CAB39 mRNA] (PMID 28655636)
- [Vehicle Emissions results in increased abundance of the compound] which results in increased expression of CAB39L mRNA (PMID 36877189)
- [Air Pollutants results in increased abundance of the compound] which results in increased expression of CABIN1 mRNA (PMID 37586242)
- [Vehicle Emissions results in increased abundance of the compound] which results in increased expression of CABYR mRNA (PMID 36877189)
- [Air Pollutants results in increased abundance of the compound analog] which results in decreased expression of CACFD1 mRNA (PMID 38156290)
- [Air Pollutants results in increased abundance of the compound] which results in decreased expression of CACFD1 mRNA (PMID 38156290)
- [Vehicle Emissions results in increased abundance of the compound] which results in decreased expression of CACHD1 mRNA (PMID 36877189)
- [Air Pollutants results in increased abundance of the compound] which results in increased expression of CACNA2D2 mRNA (PMID 37586242)
- [Air Pollutants results in increased abundance of the compound analog] which results in decreased expression of CACNB2 mRNA (PMID 38156290)
- [Air Pollutants results in increased abundance of the compound] which results in decreased expression of CACNB2 mRNA (PMID 38156290)
- [Air Pollutants results in increased abundance of the compound analog] which results in decreased expression of CACNB3 mRNA (PMID 38156290)
- [Air Pollutants results in increased abundance of the compound] which results in decreased expression of CACNB3 mRNA (PMID 38156290)
- [Air Pollutants results in increased abundance of the compound] which results in decreased expression of CACNG4 mRNA (PMID 38156290)
- [Air Pollutants results in increased abundance of the compound] which results in decreased expression of CACNG6 mRNA (PMID 38200189)
- [Air Pollutants results in increased abundance of the compound] which results in decreased expression of CACYBP mRNA (PMID 37586242)
- [[Gasoline co-treated with isobutyl alcohol] results in increased abundance of [the compound co-treated with Polycyclic Aromatic Hydrocarbons]] which results in decreased expression of CACYBP mRNA (PMID 29432896)
- [Vehicle Emissions results in increased abundance of the compound] which affects the expression of CAD mRNA (PMID 36877189)
- [Air Pollutants results in increased abundance of the compound analog] which results in decreased expression of CADM3 mRNA (PMID 38156290)
- [Air Pollutants results in increased abundance of the compound] which results in decreased expression of CADM3 mRNA (PMID 38156290)
- [Vehicle Emissions results in increased abundance of the compound] which results in decreased expression of CADM3 mRNA (PMID 38156290)
- [Air Pollutants results in increased abundance of the compound] which results in decreased expression of CADPS2 mRNA (PMID 37586242)
- [Air Pollutants results in increased abundance of the compound] which results in decreased expression of CALD1 mRNA (PMID 38156290)
- [Air Pollutants results in increased abundance of the compound] which results in decreased expression of CALHM2 mRNA (PMID 38156290)
- [Air Pollutants results in increased abundance of the compound] which results in decreased expression of CALM1 mRNA (PMID 38156290)
- 2-methyl-2H-pyrazole-3-carboxylic acid (2-methyl-4-o-tolylazophenyl)amide inhibits the reaction [the compound results in decreased expression of CALM2 mRNA] (PMID 28655636)
- [Air Pollutants results in increased abundance of the compound] which results in decreased expression of CALM2 mRNA (PMID 37586242)
- [[Gasoline co-treated with 1-Butanol] results in increased abundance of [the compound co-treated with Polycyclic Aromatic Hydrocarbons]] which results in decreased expression of CALM2 mRNA (PMID 29432896)
- [[Gasoline co-treated with Ethanol] results in increased abundance of [the compound co-treated with Polycyclic Aromatic Hydrocarbons]] which results in decreased expression of CALM2 mRNA (PMID 29432896)
- [Air Pollutants results in increased abundance of the compound] which results in decreased expression of CALM3 mRNA (PMID 38156290)
- [Air Pollutants results in increased abundance of the compound analog] which results in decreased expression of CALML3 mRNA (PMID 38156290)
- [Air Pollutants results in increased abundance of the compound] which results in decreased expression of CALML3 mRNA (PMID 38156290)
- [Air Pollutants results in increased abundance of the compound] which results in decreased expression of CALML3-AS1 mRNA (PMID 38200189)
- 2-methyl-2H-pyrazole-3-carboxylic acid (2-methyl-4-o-tolylazophenyl)amide inhibits the reaction [the compound results in decreased expression of CALML4 mRNA] (PMID 28655636)
- [Air Pollutants results in increased abundance of the compound analog] which results in decreased expression of CALML5 mRNA (PMID 38156290)
- [Air Pollutants results in increased abundance of the compound] which results in decreased expression of CALML5 mRNA (PMID 38156290)
- [Air Pollutants results in increased abundance of the compound] which results in increased expression of CALML5 mRNA (PMID 37586242)
- [Air Pollutants results in increased abundance of the compound] which results in increased expression of CALR mRNA (PMID 37586242)

Compound: Particulate Matter (MeSH D052638)
